RHEA:35247: alpha-Kdo-(2->4)-alpha-Kdo-(2->6)-lipid IVA (E. coli)(in) + ATP + H2O = alpha-Kdo-(2->4)-alpha-Kdo-(2->6)-lipid IVA (E. coli)(out) + ADP + phosphate + H(+)

Left side:
- alpha-Kdo-(2->4)-alpha-Kdo-(2->6)-lipid IVA (E. coli) [(KDO)2-lipid IVA(6−)] (inside): CHEBI:60365; formula C84H148N2O37P2, charge -6; SMILES CCCCCCCCCCC[C@@H](O)CC(=O)N[C@H]1[C@H](OC[C@H]2O[C@H](OP(=O)([O-])[O-])[C@H](NC(=O)C[C@H](O)CCCCCCCCCCC)[C@@H](OC(=O)C[C@H](O)CCCCCCCCCCC)[C@@H]2O)O[C@H](CO[C@]2(C(=O)[O-])C[C@@H](O[C@]3(C(=O)[O-])C[C@@H](O)[C@@H](O)[C@@H]([C@H](O)CO)O3)[C@@H](O)[C@@H]([C@H](O)CO)O2)[C@@H](OP(=O)([O-])[O-])[C@@H]1OC(=O)C[C@H](O)CCCCCCCCCCC
- ATP [ATP(4−)]: CHEBI:30616; formula C10H12N5O13P3, charge -4; SMILES Nc1ncnc2c1ncn2[C@@H]1O[C@H](COP(=O)([O-])OP(=O)([O-])OP(=O)([O-])[O-])[C@@H](O)[C@H]1O
- H2O [water]: CHEBI:15377; formula H2O, charge 0; SMILES O
Right side:
- alpha-Kdo-(2->4)-alpha-Kdo-(2->6)-lipid IVA (E. coli) [(KDO)2-lipid IVA(6−)] (outside): CHEBI:60365; formula C84H148N2O37P2, charge -6; SMILES CCCCCCCCCCC[C@@H](O)CC(=O)N[C@H]1[C@H](OC[C@H]2O[C@H](OP(=O)([O-])[O-])[C@H](NC(=O)C[C@H](O)CCCCCCCCCCC)[C@@H](OC(=O)C[C@H](O)CCCCCCCCCCC)[C@@H]2O)O[C@H](CO[C@]2(C(=O)[O-])C[C@@H](O[C@]3(C(=O)[O-])C[C@@H](O)[C@@H](O)[C@@H]([C@H](O)CO)O3)[C@@H](O)[C@@H]([C@H](O)CO)O2)[C@@H](OP(=O)([O-])[O-])[C@@H]1OC(=O)C[C@H](O)CCCCCCCCCCC
- ADP [ADP(3−)]: CHEBI:456216; formula C10H12N5O10P2, charge -3; SMILES Nc1ncnc2c1ncn2[C@@H]1O[C@H](COP(=O)([O-])OP(=O)([O-])[O-])[C@@H](O)[C@H]1O
- phosphate [hydrogenphosphate]: CHEBI:43474; formula HO4P, charge -2; SMILES O=P([O-])([O-])O
- H(+) [hydron]: CHEBI:15378; formula H, charge 1; SMILES [H+]
Reaction SMILES (left to right): CCCCCCCCCCC[C@@H](O)CC(=O)N[C@H]1[C@H](OC[C@H]2O[C@H](OP(=O)([O-])[O-])[C@H](NC(=O)C[C@H](O)CCCCCCCCCCC)[C@@H](OC(=O)C[C@H](O)CCCCCCCCCCC)[C@@H]2O)O[C@H](CO[C@]2(C(=O)[O-])C[C@@H](O[C@]3(C(=O)[O-])C[C@@H](O)[C@@H](O)[C@@H]([C@H](O)CO)O3)[C@@H](O)[C@@H]([C@H](O)CO)O2)[C@@H](OP(=O)([O-])[O-])[C@@H]1OC(=O)C[C@H](O)CCCCCCCCCCC.NC1=NC=NC2=C1N=CN2[C@@H]1O[C@H](COP(=O)([O-])OP(=O)([O-])OP(=O)([O-])[O-])[C@@H](O)[C@H]1O.[H]O[H]>>CCCCCCCCCCC[C@@H](O)CC(=O)N[C@H]1[C@H](OC[C@H]2O[C@H](OP(=O)([O-])[O-])[C@H](NC(=O)C[C@H](O)CCCCCCCCCCC)[C@@H](OC(=O)C[C@H](O)CCCCCCCCCCC)[C@@H]2O)O[C@H](CO[C@]2(C(=O)[O-])C[C@@H](O[C@]3(C(=O)[O-])C[C@@H](O)[C@@H](O)[C@@H]([C@H](O)CO)O3)[C@@H](O)[C@@H]([C@H](O)CO)O2)[C@@H](OP(=O)([O-])[O-])[C@@H]1OC(=O)C[C@H](O)CCCCCCCCCCC.NC1=NC=NC2=C1N=CN2[C@@H]1O[C@H](COP(=O)([O-])OP(=O)([O-])[O-])[C@@H](O)[C@H]1O.O=P([O-])([O-])O.[H+]
Status: approved, transport across a membrane, chemically balanced.

Literature: PMID:19416651, PMID:17362200
